Automatic matches of the figure's words to Homo sapiens gene names (unchecked): RPS24, RPL27A, MRPS15, PA2G4, MRPL24, MRPS12, BMS1, RPS3A, WDR36, NHP2, EMG1, RPL27, EEF2

Caption: Enrichment analysis of KEGG signaling pathway, hub gene screening and PPI network analysis based on Genemania database. A：Enrichment analysis of KEGG signaling pathway based on DEGs. B:hub gene screening results. C: PPI analysis based on Genemania database. DEGs: Differentially expressed genes. PPI: Protein-protein interaction
Paper: The occurrence and development of abdominal aortic aneurysm may be related to the energy metabolism disorder and local inflammation. Jun Li, et al. Heliyon. 2024 Mar 30;10(6). PMC10944252, F2
Pathway figure: Enrichment analysis of KEGG signaling pathway, hub gene screening and PPI network analysis based on Genemania database
